MNXR155486: Diacylglycerol acylhydrolase (22:6(4Z,7Z,10Z,13Z,16Z,19Z)/16:0)

Reaction: hexadecanoate (MNXM108) + 1-acylglycerol (22:6(4Z,7Z,10Z,13Z,16Z,19Z)) (MNXM1093337) = 1,2-Diacyl-sn-glycerol(22:6(4Z,7Z,10Z,13Z,16Z,19Z)/16:0) (MNXM1091577) + H2O (WATER)
Not balanced or not checked.

The same reaction in each source database:
- BiGG DAGAH_DHA_PALM_c (Diacylglycerol acylhydrolase (22:6(4Z,7Z,10Z,13Z,16Z,19Z)/16:0)): H+ + Hexadecanoate (n-C16:0) + 1-acylglycerol (22:6(4Z,7Z,10Z,13Z,16Z,19Z)) = H2O H2O + 1,2-Diacyl-sn-glycerol(22:6(4Z,7Z,10Z,13Z,16Z,19Z)/16:0)
